Nhp2l1: innate immunity interactions
Curated in InnateDB. Organism: Mus musculus.

Eed interacts with Nhp2l1 (physical association). coimmunoprecipitation, stem cell, embryo, PMID 24457600; affinity chromatography technology, PMID 24457600